A compound

Properties
- Formula: C38H28N4O7
- Exact mass: 652.1958
- Mol weight: 652.6515

This compound is Esmeraldin B.
KEGG compound C12310

Cross-references
- PubChem: 582701
- ChEBI: 31558
- NIKKAJI: J1.149.383A
